# Xrcc5 (X-ray repair complementing 5)

Organism: Mus musculus
Source: TRRUST v2
Content: regulatory links found by sentence-based text mining and checked by hand

Repressed targets (1):
- Apaf1 (apoptotic peptidase activating factor 1): PMID 20966962

Targets, direction not stated (1):
- Il2 (interleukin 2): PMID 17389650
